MYF5: pathway-derived functional interactions
Reactome functional interaction network. Organism: Homo sapiens.

- MYF5 acts on [activation, expression control, inhibition] EP300.
- MYF5 acts on and is inhibited (-) by [activation, inhibition] HELLS, KLF16, MYCN, SMAD3, SMAD4.
- MYF5 is functionally linked, without direction, to [same complex, shared input] MEF2A, MEF2C, TCF3.
- MYF5 is functionally linked, without direction, to [same complex] MDFIC.
- MYF5 is functionally linked, without direction, to [same reaction] RARA, RXRA.
- MYF5 is functionally linked, without direction, to [shared input] CTNNB1.
- MYF5 is inhibited by (-) [inhibition] SP1.